Pathway figure: Ethylene Biosynthesis and Signaling Networks
Paper: Ethylene Biosynthesis and Signaling Networks. Kevin L.-C. Wang, et al. Plant Cell. 2002;14(Suppl):s131-s151. PMC151252, F3
Text mining of the figure suggests these Homo sapiens genes: NPR1

Caption: Interactions between the Ethylene Signal Transduction Pathway and Plant Disease Resistance.The ethylene signal transduction pathway can interact with the JA pathway to co-regulate expression of a subset of defense-related PR genes, for example, PDF1.2, involved in plant disease resistance. Meanwhile, there are considerable interactions between JA/ethylene- and SA-dependent pathways in systemic acquired resistance. In edr1 mutant, ethylene potentiates SA-mediated PR-1 gene expression. In the absence of CPR5 and CPR6, the ethylene pathway can also activate SA-dependent PR-1 gene expression independent of NPR1 to promote systemic acquired resistance. In the ssi1 mutant, the JA/ethylene-dependent PDF1.2 gene is constitutively expressed. Moreover, the ethylene pathway is also required for the rhizobacteria-mediated induced systemic resistance, which is independent of SA and pathogenesis-related gene activation. Ethylene signaling acts downstream of the JA pathway but upstream of NPR1 in ISR activation. Plants that lack ISR1 fail to develop ISR and display ethylene insensitivity. Arrows indicate positive regulation, and open blocks indicate negative regulation.
